ModelSEED biochemistry: compounds

Brevetoxin B (cpd17163): formula C50H70O14, charge 0; SMILES C=C(C=O)C[C@@H]1C[C@H](O)[C@]2(C)O[C@@H]3C[C@@H]4O[C@@H]5C[C@]6(C)O[C@]7(C)CC[C@@H]8O[C@@H]9C[C@]%10(C)O[C@@H]%11C(C)=CC(=O)O[C@H]%11C[C@H]%10O[C@H]9C[C@@H](C)[C@H]8O[C@H]7C[C@H]6O[C@@]5(C)C/C=C\[C@H]4O[C@H]3C[C@H]2O1; InChIKey LYTCVQQGCSNFJU-FGRVLNGBSA-N; KEGG C16857
Pachydictyol A (cpd17164): formula C20H32O, charge 0; SMILES C=C1CC[C@@H]([C@H](C)CCC=C(C)C)[C@@H](O)[C@@H]2C(C)=CC[C@@H]12; InChIKey KFIZBQZEEKZCAT-RBUQIHAASA-N; KEGG C16858
Renillafoulin A (cpd17165): formula C24H32O9, charge 0; SMILES CC(=O)O[C@@H]1CC/C(C)=C\[C@@H]2OC(=O)[C@H](C)[C@@]2(O)[C@@H](OC(C)=O)[C@@H]2[C@]1(C)C=CC(=O)[C@@]2(C)O; InChIKey RVHOXFYBIJIBSC-BJFYZETDSA-N; KEGG C16859
2,5,6-Tribromo-1-methylgramine (cpd17166): formula C12H14Br3N2, charge 1; SMILES Cn1c(Br)c(C[NH+](C)C)c2cc(Br)c(Br)cc21; InChIKey GVVFGMXXWWCHIS-UHFFFAOYSA-O; KEGG C16860
13-Deoxytedanolide (cpd17167): formula C32H50O10, charge 0; SMILES C/C=C\[C@H](C)[C@H]1O[C@]1(C)[C@@H](O)[C@H]1COC(=O)[C@H](O)[C@@H](OC)[C@H](C)C(=O)[C@H](C)[C@@H](O)/C(C)=C/[C@H](C)C(=O)CC[C@@H](C)C1=O; InChIKey YTOSLGBJMGPGPA-AYJAMTIUSA-N; KEGG C16861
Bombykol (cpd17169): formula C16H30O, charge 0; SMILES CCC/C=C\C=C\CCCCCCCCCO; InChIKey CIVIWCVVOFNUST-SCFJQAPRSA-N; synonyms (E,Z)-10,12-hexadecadien-1-ol; 10E,12Z-hexadecadien-1-ol; 765-17-3; hexadeca-10E,12Z-dien-1-ol; isobombycol; KEGG C16873; MetaCyc CPD-16004; reaction: 2 NADPH + 3 H+ + (10E,12Z)-10,12-hexadecadienoate <=> H2O + 2 NADP + Bombykol (rxn48279)
Makisterone A (cpd17170): formula C28H46O7, charge 0; SMILES C[C@H](C[C@@H](O)C(C)(O)[C@H]1CC[C@@]2(O)C3=CC(=O)[C@@H]4C[C@@H](O)[C@@H](O)C[C@]4(C)[C@H]3CC[C@]12C)C(C)(C)O; InChIKey IJRBORPEVKCEQD-JMQWOFAPSA-N; KEGG C16874
S 1319 (cpd17171): formula C10H12N2O3S, charge 0; SMILES C[NH2+]CC(O)c1ccc([O-])c2[nH]c(=O)sc12; InChIKey AWWPNKWNJLNEKN-UHFFFAOYSA-N; KEGG C16880
Gambieric acid A (cpd17173): formula C59H91O16, charge -1; SMILES C=C1C[C@@H]2O[C@H]3[C@H](C[C@@]2(C)O[C@H]1C/C(C)=C/[C@@H](C)CO)O[C@@H]1C[C@@H]2O[C@@H]4CC[C@@H]5O[C@@H]6C[C@@H]7O[C@H](C[C@H](O)C[C@@H]8C[C@@H](C)[C@@H]([C@@H](C)CC(=O)[O-])O8)[C@@H](O)CC[C@H]7O[C@@]6(C)C[C@@]5(C)O[C@H]4C/C=C\[C@@H](C)[C@H]2O[C@@]1(C)[C@@H]3O; InChIKey MSZMCMVREIGRAG-FKAXGPHESA-M; KEGG C16885
Gambieric acid B (cpd17174): formula C60H93O16, charge -1; SMILES C=C1C[C@@H]2O[C@H]3[C@H](C[C@@]2(C)O[C@H]1C/C(C)=C/[C@@H](C)CO)O[C@@H]1C[C@@H]2O[C@@H]4CC[C@@H]5O[C@@H]6C[C@@H]7O[C@H](C[C@H](O)C[C@@H]8C[C@@H](C)[C@@H]([C@@H](C)CC(=O)[O-])O8)[C@@](C)(O)CC[C@H]7O[C@@]6(C)C[C@@]5(C)O[C@H]4C/C=C\[C@@H](C)[C@H]2O[C@@]1(C)[C@@H]3O; InChIKey PLNXKBYHTXJJIY-ISIUNFMJSA-M; KEGG C16886
Gambieric acid C (cpd17175): formula C65H98O19, charge -2; SMILES C=C1C[C@@H]2O[C@H]3[C@H](C[C@@]2(C)O[C@H]1C/C(C)=C/[C@@H](C)COC(=O)C[C@@H](C)CC(=O)[O-])O[C@@H]1C[C@@H]2O[C@@H]4CC[C@@H]5O[C@@H]6C[C@@H]7O[C@H](C[C@H](O)C[C@@H]8C[C@@H](C)[C@@H]([C@@H](C)CC(=O)[O-])O8)[C@@H](O)CC[C@H]7O[C@@]6(C)C[C@@]5(C)O[C@H]4C/C=C\[C@@H](C)[C@H]2O[C@@]1(C)[C@@H]3O; InChIKey PAZSGUQEBJPONR-NMYRWGSKSA-L; KEGG C16887
Gambieric acid D (cpd17176): formula C66H100O19, charge -2; SMILES C=C1C[C@@H]2O[C@H]3[C@H](C[C@@]2(C)O[C@H]1C/C(C)=C/[C@@H](C)COC(=O)C[C@@H](C)CC(=O)[O-])O[C@@H]1C[C@@H]2O[C@@H]4CC[C@@H]5O[C@@H]6C[C@@H]7O[C@H](C[C@H](O)C[C@@H]8C[C@@H](C)[C@@H]([C@@H](C)CC(=O)[O-])O8)[C@@](C)(O)CC[C@H]7O[C@@]6(C)C[C@@]5(C)O[C@H]4C/C=C\[C@@H](C)[C@H]2O[C@@]1(C)[C@@H]3O; InChIKey FJLHAPWPXWDEEV-UWTITCBOSA-L; KEGG C16888
Pahutoxin (cpd17177): formula C23H46ClNO4, charge 0; SMILES CCCCCCCCCCCCC[C@@H](CC(=O)OCC[N+](C)(C)C)OC(C)=O.[Cl-]; InChIKey NJEOXMPQOCEVAI-FTBISJDPSA-M; KEGG C16889
5-alpha-Cyprinol (cpd17178): formula C27H48O5, charge 0; SMILES C[C@H](CCCC(CO)CO)[C@H]1CC[C@H]2[C@@H]3[C@H](O)C[C@H]4C[C@H](O)CC[C@]4(C)[C@H]3C[C@H](O)[C@]12C; InChIKey JNMALBXXJSWZQY-BBBUMGABSA-N; synonyms 5alpha-Cyprinol; 5alpha-cyprinol; KEGG C16890; MetaCyc CPD-16805
Callystatin A (cpd17179): formula C29H44O4, charge 0; SMILES CCC(=C/[C@H](C)C/C=C/C(C)=C/[C@@H](C)C(=O)[C@@H](C)[C@H](O)[C@@H](C)CC)/C=C/[C@H]1CC=CC(=O)O1; InChIKey QPJTWGLLJWBDQW-KMMMXHTBSA-N; KEGG C16891
Stellettamide A (cpd17180): formula C26H45N2O, charge 1; SMILES CC(C)=CCC/C(C)=C/CC[C@H](C)/C=C/C(=O)NC[C@@H]1CC[N@+]2(C)CCCC[C@H]12; InChIKey IUUKDWXSYSAIGO-FECFPVQQSA-O; KEGG C16893
Plakinamine A (cpd17181): formula C29H48N2, charge 2; SMILES CC(C)=C1CC[NH+]=C1C[C@@H](C)[C@H]1CC[C@H]2C3=CC[C@H]4C[C@H]([NH3+])CC[C@]4(C)[C@H]3CC[C@]12C; InChIKey CWYDWJDPKSMUPT-MADLDNGBSA-P; KEGG C16894
Plakinamine B (cpd17182): formula C31H52N2, charge 2; SMILES C[NH2+][C@@H]1CC[C@@]2(C)[C@@H](CC=C3[C@@H]2CC[C@]2(C)[C@@H]([C@H](C)/C=C/C4=C(C)C[NH+](C)CC4)CC[C@@H]32)C1; InChIKey WYVDKLLQGBHWHH-JHMJTLKLSA-P; KEGG C16895
Nakitriol (cpd17183): formula C11H12O3, charge 0; SMILES C=C/C=C(/CO)c1cc(O)ccc1O; InChIKey ZUPUPHLFVHTOID-BAQGIRSFSA-N; KEGG C16896
Perazine (cpd17184): formula C20H26N3S, charge 1; SMILES CN1CC[NH+](CCCN2c3ccccc3Sc3ccccc32)CC1; InChIKey WEYVCQFUGFRXOM-UHFFFAOYSA-O; KEGG C16903
Anabaseine (cpd17185): formula C10H12N2, charge 0; SMILES c1cncc(C2=NCCCC2)c1; InChIKey AUBPMADJYNSPOA-UHFFFAOYSA-N; KEGG C16906
Caryophyllene oxide (cpd17186): formula C15H24O, charge 0; SMILES C=C1CC[C@H]2O[C@]2(C)CC[C@@H]2[C@@H]1CC2(C)C; InChIKey NVEQFIOZRFFVFW-RGCMKSIDSA-N; synonyms Caryophyllene epoxide; KEGG C16908
1,4-Cineole (cpd17187): formula C10H18O, charge 0; SMILES CC(C)C12CCC(C)(CC1)O2; InChIKey RFFOTVCVTJUTAD-UHFFFAOYSA-N; synonyms 1,4-Epoxy-p-menthane; KEGG C16909
Acutumine (cpd17188): formula C19H24ClNO6, charge 0; SMILES COC1=CC(=O)[C@@]2([C@@H]1O)[C@@H](Cl)C[C@@]13C(OC)=C(OC)C(=O)C[C@]21CCN3C; InChIKey FSXRARBVZZKCGJ-FMAJMWNWSA-N; KEGG C16910
Afzelin (cpd17189): formula C21H19O10, charge -1; SMILES C[C@@H]1O[C@@H](Oc2c(-c3ccc(O)cc3)oc3cc([O-])cc(O)c3c2=O)[C@H](O)[C@H](O)[C@H]1O; InChIKey SOSLMHZOJATCCP-AEIZVZFYSA-M; synonyms 3-[(6-deoxy-alpha-L-mannopyranosyl)oxy]-5-hydroxy-2-(4-hydroxyphenyl)-4-oxo-4H-chromen-7-olate; Kaempferin; Kaempferol 3-O-alpha-L-rhamnoside; kaempferol 3-O-alpha-L-rhamnoside; kaempferol 3-O-alpha-L-rhamnoside(1-); KEGG C16911; ChEBI 144433; reaction: UDP-L-rhamnose + Kaempferol <=> UDP + H+ + Afzelin (rxn16643)
Alphitolic acid (cpd17190): formula C30H47O4, charge -1; SMILES C=C(C)[C@@H]1CC[C@]2(C(=O)[O-])CC[C@]3(C)[C@H](CC[C@@H]4[C@@]5(C)C[C@@H](O)[C@H](O)C(C)(C)[C@@H]5CC[C@]43C)[C@@H]12; InChIKey PFCVZKFJHRCLCC-PGOIBATFSA-M; synonyms 2alpha-Hydroxybetulinic acid; KEGG C16912
Anemonin (cpd17191): formula C10H8O4, charge 0; SMILES O=C1C=C[C@]2(CC[C@]23C=CC(=O)O3)O1; InChIKey JLUQTCXCAFSSLD-NXEZZACHSA-N; synonyms Pulsatilla camphor; KEGG C16913
Isobyakangelicol (cpd17192): formula C17H16O6, charge 0; SMILES COc1c2ccoc2c(OCC(=O)C(C)C)c2oc(=O)ccc12; InChIKey GYJATVZZLSOXTA-UHFFFAOYSA-N; synonyms Anhydrobyakangelicin; KEGG C16914
Arctiin (cpd17193): formula C27H34O11, charge 0; SMILES COc1ccc(C[C@H]2COC(=O)[C@@H]2Cc2ccc(O[C@@H]3O[C@H](CO)[C@@H](O)[C@H](O)[C@H]3O)c(OC)c2)cc1OC; InChIKey XOJVHLIYNSOZOO-SWOBOCGESA-N; KEGG C16915
Arundoin (cpd17194): formula C31H52O, charge 0; SMILES CO[C@H]1CC[C@]2(C)C3=CC[C@@]4(C)[C@@H]5CC[C@H](C(C)C)[C@@]5(C)CC[C@]4(C)[C@H]3CC[C@H]2C1(C)C; InChIKey MRNPHCMRIQYRFU-KXUMSINMSA-N; KEGG C16916
Atractylodin (cpd17195): formula C13H10O, charge 0; SMILES C/C=C/C#CC#C/C=C/c1ccco1; InChIKey GRBKWAXRYIITKG-QFMFQGICSA-N; KEGG C16918
Atractylol (cpd17196): formula C15H20O, charge 0; SMILES C=C1CCC[C@]2(C)Cc3occ(C)c3C[C@@H]12; InChIKey TYPSVDGIQAOBAD-DZGCQCFKSA-N; synonyms Atractylone; Atractyloxide; KEGG C16919
Bornyval (cpd17197): formula C15H26O2, charge 0; SMILES CC(C)CC(=O)O[C@H]1CC2CCC1(C)C2(C)C; InChIKey MPYYVGIJHREDBO-AVERBVTBSA-N; synonyms Bornyl isovalerate; Hysterol; KEGG C16920
Bufadienolide (cpd17198): formula C24H34O2, charge 0; SMILES C[C@]12CC[C@H]3[C@@H](CCC4CCCC[C@@]43C)[C@H]1CC[C@@H]2c1ccc(=O)oc1; InChIKey YBPMPRDOWHIVNA-XTBIJCDISA-N; synonyms bufa-20,22-dienolide; KEGG C16921; MetaCyc CPD-22593
Bufalin (cpd17199): formula C24H34O4, charge 0; SMILES C[C@]12CC[C@H](O)C[C@H]1CC[C@@H]1[C@@H]2CC[C@]2(C)[C@@H](c3ccc(=O)oc3)CC[C@]12O; InChIKey QEEBRPGZBVVINN-BMPKRDENSA-N; KEGG C16922
Bufotalin (cpd17200): formula C26H36O6, charge 0; SMILES CC(=O)O[C@H]1C[C@]2(O)[C@@H]3CC[C@@H]4C[C@@H](O)CC[C@]4(C)[C@H]3CC[C@]2(C)[C@H]1c1ccc(=O)oc1; InChIKey VOZHMAYHYHEWBW-NVOOAVKYSA-N; synonyms 3beta,14,16beta-Trihydroxy-5beta-bufa-20,22-dienolide 16-acetate; KEGG C16923
Butylidenephthalide (cpd17201): formula C12H12O2, charge 0; SMILES CCC/C=C1\OC(=O)c2ccccc21; InChIKey WMBOCUXXNSOQHM-FLIBITNWSA-N; KEGG C16924
Byakangelicol (cpd17202): formula C17H16O6, charge 0; SMILES COc1c2ccoc2c(OC[C@H]2OC2(C)C)c2oc(=O)ccc12; InChIKey ORBITTMJKIGFNH-LLVKDONJSA-N; KEGG C16925
Capillarin (cpd17203): formula C13H10O2, charge 0; SMILES CC#CCc1cc2ccccc2c(=O)o1; InChIKey KUJLPCYCQICVRM-UHFFFAOYSA-N; KEGG C16926
Capillene (cpd17204): formula C12H10, charge 0; SMILES CC#CC#CCc1ccccc1; InChIKey WXQYRBLGGSLJHA-UHFFFAOYSA-N; KEGG C16927
Capillone (cpd17205): formula C12H12O, charge 0; SMILES C/C=C/C=C/C(=O)c1ccccc1; InChIKey GHNBEBDYYSVNEK-XPQLPGEHSA-N; synonyms 1-Phenyl-2,4-hexadiene-1-one; KEGG C16928
Catalpalactone (cpd17206): formula C15H14O4, charge 0; SMILES CC1(C)CC=C(C2OC(=O)c3ccccc32)C(=O)O1; InChIKey GFYSRANGENPXDF-UHFFFAOYSA-N; KEGG C16929
Cinobufagin (cpd17208): formula C26H34O6, charge 0; SMILES CC(=O)O[C@H]1[C@H]2O[C@]23[C@@H]2CC[C@@H]4C[C@@H](O)CC[C@]4(C)[C@H]2CC[C@]3(C)[C@H]1c1ccc(=O)oc1; InChIKey SCULJPGYOQQXTK-OLRINKBESA-N; KEGG C16931
Cinobufotalin (cpd17209): formula C26H34O7, charge 0; SMILES CC(=O)O[C@H]1[C@H]2O[C@]23C2CC[C@]4(O)C[C@@H](O)CC[C@]4(C)C2CC[C@]3(C)[C@H]1c1ccc(=O)oc1; InChIKey KBKUJJFDSHBPPA-JTZFMNKUSA-N; KEGG C16932
Cnidilide (cpd17211): formula C12H18O2, charge 0; SMILES CCCC[C@@H]1OC(=O)[C@@H]2C=CCC[C@H]12; InChIKey UXDIXFDKSPCUIX-AXFHLTTASA-N; KEGG C16937
Coptisine (cpd17212): formula C19H14NO4, charge 1; SMILES c1c2c(cc3c1OCO3)-c1cc3ccc4c(c3c[n+]1CC2)OCO4; InChIKey XYHOBCMEDLZUMP-UHFFFAOYSA-N; synonyms bis[methylenedioxy]protoberberine; KEGG C16938; MetaCyc CPD-21760; reaction: 2 O2 + H+ + Stylopine => 2 H2O2 + Coptisine (rxn60257)
Masilinic acid (cpd17213): formula C30H47O4, charge -1; SMILES CC1(C)CC[C@]2(C(=O)[O-])CC[C@]3(C)C(=CC[C@@H]4[C@@]5(C)C[C@@H](O)[C@H](O)C(C)(C)[C@@H]5CC[C@]43C)[C@@H]2C1; InChIKey MDZKJHQSJHYOHJ-LLICELPBSA-M; synonyms 2-hydroxyoleanolate; 2-hydroxyoleanolic acid; Crataegolic acid; KEGG C16939; MetaCyc CPD-8482
Carthamidin (cpd17214): formula C15H12O6, charge 0; SMILES O=C1C[C@@H](c2ccc(O)cc2)Oc2cc(O)c(O)c(O)c21; InChIKey NPLTVGMLNDMOQE-NSHDSACASA-N; KEGG C16940
Carthamin (cpd17215): formula C43H39O22, charge -3; SMILES O=C(/C=C/c1ccc(O)cc1)C1=C([O-])[C@](O)([C@@H]2O[C@H](CO)[C@@H](O)[C@H](O)[C@H]2O)C([O-])=C(/C=C2/C(=O)C(C(=O)/C=C/c3ccc(O)cc3)=C([O-])[C@@](O)([C@@H]3O[C@H](CO)[C@@H](O)[C@H](O)[C@H]3O)C2=O)C1=O; InChIKey WLYGSPLCNKYESI-RSUQVHIMSA-K; KEGG C16941
Curcumenol (cpd17216): formula C15H22O2, charge 0; SMILES CC1=CC2(O)OC3(CC2=C(C)C)C(C)CCC13; InChIKey ISFMXVMWEWLJGJ-UHFFFAOYSA-N; KEGG C16942
Curzerenone (cpd17217): formula C15H18O2, charge 0; SMILES C=C[C@@]1(C)Cc2occ(C)c2C(=O)[C@@H]1C(=C)C; InChIKey ZVMJXSJCBLRAPD-ZFWWWQNUSA-N; KEGG C16943
Cyperol (cpd17218): formula C15H24O, charge 0; SMILES C=C(C)[C@@H]1CC[C@@]2(C)CC[C@@H](O)C(C)=C2C1; InChIKey APWLDLGOYJHNIK-YUELXQCFSA-N; KEGG C16945
Cyperolone (cpd17219): formula C15H24O2, charge 0; SMILES C=C(C)[C@@H]1CC[C@@]2(C)CC[C@H](O)[C@@]2(C(C)=O)C1; InChIKey YALFFHSIVPCNLF-QPSCCSFWSA-N; KEGG C16946
Decanoyl acetaldehyde (cpd17220): formula C12H22O2, charge 0; SMILES CCCCCCCCCC(=O)CC=O; InChIKey QBDCOUHKEVYWLO-UHFFFAOYSA-N; KEGG C16947
Dehydrocurdione (cpd17221): formula C15H22O2, charge 0; SMILES CC(C)=C1CC(=O)[C@@H](C)CC/C=C(/C)CC1=O; InChIKey ZYPUZCWWTYIGFV-DSDFTUOUSA-N; KEGG C16949
Dehydroeburicoic acid (cpd17222): formula C31H47O3, charge -1; SMILES C=C(CC[C@@H](C(=O)[O-])[C@H]1CC[C@@]2(C)C3=CC[C@H]4C(C)(C)[C@@H](O)CC[C@]4(C)C3=CC[C@]12C)C(C)C; InChIKey ONFPYGOMAADWAT-OXUZYLMNSA-M; synonyms Dehydrotrametenolic acid; KEGG C16950